PPT2-EGFL8 (Homo sapiens): relations recorded in Comparative Toxicogenomics Database

PPT2-EGFL8 is affected by cisplatin [PMID 27392435].